N-[3H]methylhistamine
Type: synthetic organic

Targets:
- H3 receptor [HRH3] (agonist, full agonist; pKd 9.1; human; PMID 11179434)
- H3 receptor [Hrh3] (agonist, full agonist; pKd 9.1; rat; PMID 10869375)
- H4 receptor [HRH4] (agonist, full agonist; pKd 7.8; human; PMID 11179434)